Penicillins
Homo sapiens, Comparative Toxicogenomics Database, MeSH D010406

Penicillins results in increased expression of protein:
- SLC1A2 (PMID 17138558)

Interactions in context:
- [Penicillins co-treated with Streptomycin] results in increased expression of HOXB9 mRNA (PMID 31711903)
- IL4R gene polymorphism results in increased susceptibility to Penicillins (PMID 15969687)
- [Penicillins co-treated with Streptomycin] results in increased expression of PAX3 mRNA (PMID 31711903)
- [Penicillins co-treated with Streptomycin] results in increased expression of TCF15 mRNA (PMID 31711903)
- [Penicillins co-treated with Streptomycin] results in increased expression of UNCX mRNA (PMID 31711903)
